Arginine and Proline Metabolism in Shigella flexneri 5 str. 8401
Subsystem of iSFV_1184, a genome-scale metabolic model of Shigella flexneri 5 str. 8401. It holds 38 reactions and 37 genes.

1. Adenosylmethionine decarboxylase, EC 4.1.1.50
   S-Adenosyl-L-methionine + H+ -> S-Adenosylmethioninamine + CO2  (cytosol)
   Genes: speD [SFV_0111]

2. Aminopropylcadaverine synthase, EC 2.5.1.16
   1,5-Diaminopentane + S-Adenosylmethioninamine -> 5-Methylthioadenosine + H+ + N-3-aminopropyl-1,5-diaminopentane  (cytosol)
   Genes: speE [SFV_0112]

3. Methylthioadenosine nucleosidase, EC 3.2.2.9, 3.2.2.16
   5-Methylthioadenosine + H2O -> 5-Methylthio-D-ribose + Adenine  (cytosol)
   Genes: pfs [SFV_0144]

4. Spermidine synthase, EC 2.5.1.16
   S-Adenosylmethioninamine + Putrescine -> 5-Methylthioadenosine + H+ + Spermidine  (cytosol)
   Genes: speE [SFV_0112]

5. Glutathionylspermidine synthetase, EC 6.3.1.8, 6.3.1.9
   ATP + Reduced glutathione + Spermidine -> ADP + Glutathionylspermidine + H+ + Phosphate  (cytosol)
   Genes: gsp [SFV_3041]

6. Glutathionylspermidine amidase, EC 3.5.1.-, 3.5.1.78
   Glutathionylspermidine + H2O -> Reduced glutathione + Spermidine  (cytosol)
   Genes: gsp [SFV_3041]

7. Acetylornithine deacetylase, EC 3.5.1.16, 3.5.1.14
   N2-Acetyl-L-ornithine + H2O -> Acetate + Ornithine  (cytosol)
   Genes: argE [SFV_4026]

8. Ornithine carbamoyltransferase, EC 2.1.3.3
   Carbamoyl phosphate + Ornithine <-> L-Citrulline + H+ + Phosphate  (cytosol)
   Genes: argI [SFV_4239]

9. Argininosuccinate synthase, EC 6.3.4.5
   L-Aspartate + ATP + L-Citrulline -> AMP + N(omega)-(L-Arginino)succinate + H+ + Diphosphate  (cytosol)
   Genes: argG [SFV_3202]

10. Argininosuccinate lyase, EC 4.3.2.1
   N(omega)-(L-Arginino)succinate <-> L-Arginine + Fumarate  (cytosol)
   Genes: argH [SFV_4029]

11. Arginine decarboxylase, EC 4.1.1.19
   L-Arginine + H+ -> Agmatine + CO2  (cytosol)
   Genes: adiA [SFV_4113]

12. Agmatinase, EC 3.5.3.11
   Agmatine + H2O -> Putrescine + Urea  (cytosol)
   Genes: speB [SFV_2989]

13. Putrescine Transaminase, EC 2.6.1.29, 2.6.1.82
   2-Oxoglutarate + Putrescine -> 4-Aminobutanal + L-Glutamate  (cytosol)
   Genes: ygjG [SFV_3114]

14. Aminobutyraldehyde dehydrogenase, EC 1.2.1.19, 1.2.1.3, 1.2.1.-
   4-Aminobutanal + H2O + NAD+ -> 4-Aminobutanoate + 2 H+ + NADH  (cytosol)
   Genes: SFV_1770

15. 4-aminobutyrate transaminase, EC 2.6.1.19
   4-Aminobutanoate + 2-Oxoglutarate -> L-Glutamate + Succinic semialdehyde  (cytosol)
   Genes: gabT [SFV_2841] or goaG [SFV_1316]

16. Acetylornithine transaminase, EC 2.6.1.11
   N2-Acetyl-L-ornithine + 2-Oxoglutarate <-> N-Acetyl-L-glutamate 5-semialdehyde + L-Glutamate  (cytosol)
   Genes: astC or argD [SFV_3365]

17. N-acetyl-g-glutamyl-phosphate reductase, EC 1.2.1.38
   N-Acetyl-L-glutamate 5-semialdehyde + NADP+ + Phosphate <-> N-Acetyl-L-glutamyl 5-phosphate + H+ + NADPH  (cytosol)
   Genes: argC [SFV_4027]

18. N-acetylornithine deacetylase
   N-Acetyl-L-glutamate 5-semialdehyde + H2O -> Acetate + L-Glutamate 5-semialdehyde  (cytosol)
   Genes: argE [SFV_4026]

19. L-glutamate 5-semialdehyde dehydratase (spontaneous)
   L-Glutamate 5-semialdehyde -> 1-Pyrroline-5-carboxylate + H2O + H+  (cytosol)
   Genes: none (spontaneous)

20. Pyrroline-5-carboxylate reductase, EC 1.5.1.2
   1-Pyrroline-5-carboxylate + 2 H+ + NADPH -> NADP+ + L-Proline  (cytosol)
   Genes: proC [SFV_0351]

21. Proline dehydrogenase, EC 1.5.-.-, 1.5.99.8
   FAD + L-Proline -> 1-Pyrroline-5-carboxylate + FADH2 + H+  (cytosol)
   Genes: putA

22. 1-pyrroline-5-carboxylate dehydrogenase, EC 1.5.1.12, 1.2.1.88
   1-Pyrroline-5-carboxylate + 2 H2O + NAD+ -> L-Glutamate + H+ + NADH  (cytosol)
   Genes: putA

23. N-acetylglutamate synthase, EC 2.3.1.1
   Acetyl-CoA + L-Glutamate -> N-Acetyl-L-glutamate + CoA + H+  (cytosol)
   Genes: argA [SFV_2896]

24. Acetylglutamate kinase, EC 2.7.2.8
   N-Acetyl-L-glutamate + ATP -> N-Acetyl-L-glutamyl 5-phosphate + ADP  (cytosol)
   Genes: argB [SFV_4028]

25. Glutamate 5-kinase, EC 2.7.2.11
   ATP + L-Glutamate -> ADP + L-Glutamate 5-phosphate  (cytosol)
   Genes: proB [SFV_0286]

26. Glutamate-5-semialdehyde dehydrogenase, EC 1.2.1.41
   L-Glutamate 5-phosphate + H+ + NADPH -> L-Glutamate 5-semialdehyde + NADP+ + Phosphate  (cytosol)
   Genes: proA [SFV_0285]

27. 2-keto-4-methylthiobutyrate transamination, EC 2.6.1.57, 2.6.1.5
   2-keto-4-methylthiobutyrate + L-Glutamate -> 2-Oxoglutarate + L-Methionine  (cytosol)
   Genes: tyrB [SFV_4159]

28. Succinylornithine transaminase, EC 2.6.1.81
   2-Oxoglutarate + N2-Succinyl-L-ornithine -> L-Glutamate + N2-Succinyl-L-glutamate 5-semialdehyde  (cytosol)
   Genes: astC

29. Succinylglutamic semialdehyde dehydrogenase, EC 1.2.1.71
   H2O + NAD+ + N2-Succinyl-L-glutamate 5-semialdehyde -> 2 H+ + NADH + N2-Succinyl-L-glutamate  (cytosol)
   Genes: SFV_1474

30. Succinylglutamate desuccinylase, EC 3.5.1.96
   H2O + N2-Succinyl-L-glutamate -> L-Glutamate + Succinate  (cytosol)
   Genes: ydjS [SFV_1476]

31. Gamma-hydroxybutyrate dehydrogenase (NADH), EC 1.1.1.61
   H+ + NADH + Succinic semialdehyde <-> Gamma-hydroxybutyrate + NAD+  (cytosol)
   Genes: yihU [SFV_3617]

32. Succinate-semialdehyde dehydrogenase (NAD), EC 1.2.1.16, 1.2.1.24
   H2O + NAD+ + Succinic semialdehyde -> 2 H+ + NADH + Succinate  (cytosol)
   Genes: sad

33. Succinate-semialdehyde dehydrogenase (NADP), EC 1.2.1.79, 1.2.1.16
   H2O + NADP+ + Succinic semialdehyde -> 2 H+ + NADPH + Succinate  (cytosol)
   Genes: sad

34. Arginine succinyltransferase, EC 2.3.1.109
   L-Arginine + Succinyl-CoA -> CoA + H+ + N2-Succinyl-L-arginine  (cytosol)
   Genes: SFV_1473

35. Ornithine Decarboxylase, EC 4.1.1.17
   H+ + Ornithine -> CO2 + Putrescine  (cytosol)
   Genes: speC [SFV_3024]

36. Arginine decarboxylase, EC 4.1.1.19
   L-Arginine + H+ -> Agmatine + CO2  (periplasm)
   Genes: speA [SFV_2993]

37. Aminopeptidase (pro-gly)
   H2O + L-Prolinylglycine -> Glycine + L-Proline  (cytosol)
   Genes: pepA [SFV_4233] or pepD [SFV_0293] or pepB [SFV_2571] or pepN [SFV_0934]

38. Carbamoyl-phosphate synthase (glutamine-hydrolysing), EC 6.3.5.5
   2 ATP + L-Glutamine + H2O + Bicarbonate -> 2 ADP + Carbamoyl phosphate + L-Glutamate + 2 H+ + Phosphate  (cytosol)
   Genes: carA [SFV_0026] and carB [SFV_0027]